Organism: Clostridium kluyveri DSM 555
Source: RegPrecise 3
Regulator type: RNA regulatory element
Size: 11 genes in 5 operons
Method: comparative genomics reconstruction; positions are relative to the first gene's start codon

Regulated operons:
- thiT. Element: CTTAATGCTAGGGGT... at -164 (score 76.2). Genes: thiT (CKL_2038): Substrate-specific component ThiT of thiamin ECF transporter.
- thiS-thiF-thiG-thiH-thiE. Element: TAATATCTTTAAGGG... at -318 (score 66.6). Genes: thiS (CKL_1639): thiamine biosynthesis protein ThiS; thiF (CKL_1638): Sulfur carrier protein adenylyltransferase ThiF; thiG (CKL_1637): Thiazole biosynthesis protein ThiG; thiH (CKL_1636): Thiazole biosynthesis protein ThiH; thiE (CKL_1635): Thiamin-phosphate pyrophosphorylase (EC 2.5.1.3).
- thiC. Element: ATATTATGTGCAGGG... at -241 (score 55.9). Genes: thiC (CKL_1776): Thiamine biosynthesis protein ThiC.
- thiD-thiM-thiE. Element: AATAGTTTTGTGGGG... at -169 (score 80.4). Genes: thiD (CKL_2919): Phosphomethylpyrimidine kinase (EC 2.7.4.7); thiM (CKL_2918): Hydroxyethylthiazole kinase (EC 2.7.1.50); thiE (CKL_2917): Thiamin-phosphate pyrophosphorylase (EC 2.5.1.3).
- CKL_2891. Element: ATAACGGACAGGGGA... at -191 (score 66.1). Genes: CKL_2891: hypothetical protein.

Regulon: TPP regulon
Biological process: Thiamine biosynthesis
Effector: Thiamine pyrophosphate
Regulator family: RF00059
Regulog: TPP - Clostridiaceae
